Operon: nepI
Organism: Escherichia coli K-12 MG1655
Source: RegulonDB 14.5
Location: 3840549-3841739, reverse strand
Promoter sequences: the transcription start is the capital letter

Genes in order:
1. nepI (b3662): purine ribonucleoside exporter

Transcription units:
- nepI, from promoter nepIp, start -32 from nepI, sequence acaccgtaaaagttgcaaaaacgttaaatgcgtcacacatttcaatgttaaagtggtcggCttttcccctgaaacatgcca; activated by SoxS. Weak evidence, PMID 16040204.
